Congenital Hand Deformities
Organism: Homo sapiens
Source: DisGeNet, disease

Members (8):
- ADAMTSL2, L1CAM, LMNA, PAX3, PTHLH, SOX9, TFAP2B, TP63